A lipid-related gene of Arabidopsis thaliana (LIPID MAPS Proteome Database).

Similarity: Contains 1 bHLH (basic helix-loop-helix) domain. {ECO:0000255 PROSITE-ProRule:PRU00981}.
Subcellular Location: Nucleus {ECO:0000255 PROSITE- ProRule:PRU00981}.
Subunit: Homodimer. {ECO:0000305}.
Tissue Specificity: Expressed in leaves, stems, and flowers. {ECO:0000269 PubMed:12679534}.
GO function: DNA binding (IEA); sequence-specific DNA binding transcription factor activity (ISS)
GO process: positive regulation of brassinosteroid biosynthetic process (IMP); regulation of transcription, DNA-templated (IMP); transcription, DNA-templated (IEA)
GO component: nucleus (IDA)
Domains: Myc-type, basic helix-loop-helix (bHLH) domain

The entry described above is AT1G25330, transcription factor CESTA (Arabidopsis thaliana).